Organism: Homo sapiens

Regulation collected from pathway and interaction resources:
- BIRC6+RPS27A complex activates [this gene product] [SIGNOR; PMID 34199813]
- BIRC6+UBA52 complex activates [this gene product] [SIGNOR; PMID 34199813]
- BIRC6+UBB complex activates [this gene product] [SIGNOR; PMID 34199813]
- BIRC6+UBC complex activates [this gene product] [SIGNOR; PMID 34199813]
- RPS27A+UBE2A complex activates [this gene product] [SIGNOR; PMID 34199813]
- RPS27A+UBE2B complex activates [this gene product] [SIGNOR; PMID 34199813]
- RPS27A+UBE2C complex activates [this gene product] [SIGNOR; PMID 34199813]
- RPS27A+UBE2D1 complex activates [this gene product] [SIGNOR; PMID 34199813]
- RPS27A+UBE2D2 complex activates [this gene product] [SIGNOR; PMID 34199813]
- RPS27A+UBE2D3 complex activates [this gene product] [SIGNOR; PMID 34199813]
- RPS27A+UBE2D4 complex activates [this gene product] [SIGNOR; PMID 34199813]
- RPS27A+UBE2E1 complex activates [this gene product] [SIGNOR; PMID 34199813]
- RPS27A+UBE2E2 complex activates [this gene product] [SIGNOR; PMID 34199813]
- RPS27A+UBE2E3 complex activates [this gene product] [SIGNOR; PMID 34199813]
- RPS27A+UBE2G1 complex activates [this gene product] [SIGNOR; PMID 34199813]
- RPS27A+UBE2G2 complex activates [this gene product] [SIGNOR; PMID 34199813]
- RPS27A+UBE2H complex activates [this gene product] [SIGNOR; PMID 34199813]
- RPS27A+UBE2I complex activates [this gene product] [SIGNOR; PMID 34199813]
- RPS27A+UBE2J1 complex activates [this gene product] [SIGNOR; PMID 34199813]
- RPS27A+UBE2J2 complex activates [this gene product] [SIGNOR; PMID 34199813]
- RPS27A+UBE2K complex activates [this gene product] [SIGNOR; PMID 34199813]
- RPS27A+UBE2L3 complex activates [this gene product] [SIGNOR; PMID 34199813]
- RPS27A+UBE2L5 complex activates [this gene product] [SIGNOR; PMID 34199813]
- RPS27A+UBE2L6 complex activates [this gene product] [SIGNOR; PMID 34199813]
- RPS27A+UBE2M complex activates [this gene product] [SIGNOR; PMID 34199813]
- RPS27A+UBE2N complex activates [this gene product] [SIGNOR; PMID 34199813]
- RPS27A+UBE2NL complex activates [this gene product] [SIGNOR; PMID 34199813]
- RPS27A+UBE2Q1 complex activates [this gene product] [SIGNOR; PMID 34199813]
- RPS27A+UBE2Q2 complex activates [this gene product] [SIGNOR; PMID 34199813]
- RPS27A+UBE2R2 complex activates [this gene product] [SIGNOR; PMID 34199813]
- RPS27A+UBE2S complex activates [this gene product] [SIGNOR; PMID 34199813]
- RPS27A+UBE2T complex activates [this gene product] [SIGNOR; PMID 34199813]
- RPS27A+UBE2U complex activates [this gene product] [SIGNOR; PMID 34199813]
- RPS27A+UBE2V1 complex activates [this gene product] [SIGNOR; PMID 34199813]
- RPS27A+UBE2V2 complex activates [this gene product] [SIGNOR; PMID 34199813]
- RPS27A+UBE2W complex activates [this gene product] [SIGNOR; PMID 34199813]
- RPS27A+UBE2Z complex activates [this gene product] [SIGNOR; PMID 34199813]
- UBA52+UBE2A complex activates [this gene product] [SIGNOR; PMID 34199813]
- UBA52+UBE2B complex activates [this gene product] [SIGNOR; PMID 34199813]
- UBA52+UBE2C complex activates [this gene product] [SIGNOR; PMID 34199813]
- UBA52+UBE2D1 complex activates [this gene product] [SIGNOR; PMID 34199813]
- UBA52+UBE2D2 complex activates [this gene product] [SIGNOR; PMID 34199813]
- UBA52+UBE2D3 complex activates [this gene product] [SIGNOR; PMID 34199813]
- UBA52+UBE2D4 complex activates [this gene product] [SIGNOR; PMID 34199813]
- UBA52+UBE2E1 complex activates [this gene product] [SIGNOR; PMID 34199813]
- UBA52+UBE2E2 complex activates [this gene product] [SIGNOR; PMID 34199813]
- UBA52+UBE2E3 complex activates [this gene product] [SIGNOR; PMID 34199813]
- UBA52+UBE2G1 complex activates [this gene product] [SIGNOR; PMID 34199813]
- UBA52+UBE2G2 complex activates [this gene product] [SIGNOR; PMID 34199813]
- UBA52+UBE2H complex activates [this gene product] [SIGNOR; PMID 34199813]
- UBA52+UBE2I complex activates [this gene product] [SIGNOR; PMID 34199813]
- UBA52+UBE2J1 complex activates [this gene product] [SIGNOR; PMID 34199813]
- UBA52+UBE2J2 complex activates [this gene product] [SIGNOR; PMID 34199813]
- UBA52+UBE2K complex activates [this gene product] [SIGNOR; PMID 34199813]
- UBA52+UBE2L3 complex activates [this gene product] [SIGNOR; PMID 34199813]
- UBA52+UBE2L5 complex activates [this gene product] [SIGNOR; PMID 34199813]
- UBA52+UBE2L6 complex activates [this gene product] [SIGNOR; PMID 34199813]
- UBA52+UBE2M complex activates [this gene product] [SIGNOR; PMID 34199813]
- UBA52+UBE2N complex activates [this gene product] [SIGNOR; PMID 34199813]
- UBA52+UBE2NL complex activates [this gene product] [SIGNOR; PMID 34199813]
- UBA52+UBE2Q1 complex activates [this gene product] [SIGNOR; PMID 34199813]
- UBA52+UBE2Q2 complex activates [this gene product] [SIGNOR; PMID 34199813]
- UBA52+UBE2R2 complex activates [this gene product] [SIGNOR; PMID 34199813]
- UBA52+UBE2S complex activates [this gene product] [SIGNOR; PMID 34199813]
- UBA52+UBE2T complex activates [this gene product] [SIGNOR; PMID 34199813]
- UBA52+UBE2U complex activates [this gene product] [SIGNOR; PMID 34199813]
- UBA52+UBE2V1 complex activates [this gene product] [SIGNOR; PMID 34199813]
- UBA52+UBE2V2 complex activates [this gene product] [SIGNOR; PMID 34199813]
- UBA52+UBE2W complex activates [this gene product] [SIGNOR; PMID 34199813]
- UBA52+UBE2Z complex activates [this gene product] [SIGNOR; PMID 34199813]
- UBB+UBE2A complex activates [this gene product] [SIGNOR; PMID 34199813]
- UBB+UBE2B complex activates [this gene product] [SIGNOR; PMID 34199813]
- UBB+UBE2C complex activates [this gene product] [SIGNOR; PMID 34199813]
- UBB+UBE2D1 complex activates [this gene product] [SIGNOR; PMID 34199813]
- UBB+UBE2D2 complex activates [this gene product] [SIGNOR; PMID 34199813]
- UBB+UBE2D3 complex activates [this gene product] [SIGNOR; PMID 34199813]
- UBB+UBE2D4 complex activates [this gene product] [SIGNOR; PMID 34199813]
- UBB+UBE2E1 complex activates [this gene product] [SIGNOR; PMID 34199813]
- UBB+UBE2E2 complex activates [this gene product] [SIGNOR; PMID 34199813]
- UBB+UBE2E3 complex activates [this gene product] [SIGNOR; PMID 34199813]
- UBB+UBE2G1 complex activates [this gene product] [SIGNOR; PMID 34199813]
- UBB+UBE2G2 complex activates [this gene product] [SIGNOR; PMID 34199813]
- UBB+UBE2H complex activates [this gene product] [SIGNOR; PMID 34199813]
- UBB+UBE2I complex activates [this gene product] [SIGNOR; PMID 34199813]
- UBB+UBE2J1 complex activates [this gene product] [SIGNOR; PMID 34199813]
- UBB+UBE2J2 complex activates [this gene product] [SIGNOR; PMID 34199813]
- UBB+UBE2K complex activates [this gene product] [SIGNOR; PMID 34199813]
- UBB+UBE2L3 complex activates [this gene product] [SIGNOR; PMID 34199813]
- UBB+UBE2L5 complex activates [this gene product] [SIGNOR; PMID 34199813]
- UBB+UBE2L6 complex activates [this gene product] [SIGNOR; PMID 34199813]
- UBB+UBE2M complex activates [this gene product] [SIGNOR; PMID 34199813]
- UBB+UBE2N complex activates [this gene product] [SIGNOR; PMID 34199813]
- UBB+UBE2NL complex activates [this gene product] [SIGNOR; PMID 34199813]
- UBB+UBE2Q1 complex activates [this gene product] [SIGNOR; PMID 34199813]
- UBB+UBE2Q2 complex activates [this gene product] [SIGNOR; PMID 34199813]
- UBB+UBE2R2 complex activates [this gene product] [SIGNOR; PMID 34199813]
- UBB+UBE2S complex activates [this gene product] [SIGNOR; PMID 34199813]
- UBB+UBE2T complex activates [this gene product] [SIGNOR; PMID 34199813]
- UBB+UBE2U complex activates [this gene product] [SIGNOR; PMID 34199813]
- UBB+UBE2V1 complex activates [this gene product] [SIGNOR; PMID 34199813]
- UBB+UBE2V2 complex activates [this gene product] [SIGNOR; PMID 34199813]
- UBB+UBE2W complex activates [this gene product] [SIGNOR; PMID 34199813]
- UBB+UBE2Z complex activates [this gene product] [SIGNOR; PMID 34199813]
- UBC+UBE2A complex activates [this gene product] [SIGNOR; PMID 34199813]
- UBC+UBE2B complex activates [this gene product] [SIGNOR; PMID 34199813]
- UBC+UBE2C complex activates [this gene product] [SIGNOR; PMID 34199813]
- UBC+UBE2D1 complex activates [this gene product] [SIGNOR; PMID 34199813]
- UBC+UBE2D2 complex activates [this gene product] [SIGNOR; PMID 34199813]
- UBC+UBE2D3 complex activates [this gene product] [SIGNOR; PMID 34199813]
- UBC+UBE2D4 complex activates [this gene product] [SIGNOR; PMID 34199813]
- UBC+UBE2E1 complex activates [this gene product] [SIGNOR; PMID 34199813]
- UBC+UBE2E2 complex activates [this gene product] [SIGNOR; PMID 34199813]
- UBC+UBE2E3 complex activates [this gene product] [SIGNOR; PMID 34199813]
- UBC+UBE2G1 complex activates [this gene product] [SIGNOR; PMID 34199813]
- UBC+UBE2G2 complex activates [this gene product] [SIGNOR; PMID 34199813]
- UBC+UBE2H complex activates [this gene product] [SIGNOR; PMID 34199813]
- UBC+UBE2I complex activates [this gene product] [SIGNOR; PMID 34199813]
- UBC+UBE2J1 complex activates [this gene product] [SIGNOR; PMID 34199813]
- UBC+UBE2J2 complex activates [this gene product] [SIGNOR; PMID 34199813]
- UBC+UBE2K complex activates [this gene product] [SIGNOR; PMID 34199813]
- UBC+UBE2L3 complex activates [this gene product] [SIGNOR; PMID 34199813]
- UBC+UBE2L5 complex activates [this gene product] [SIGNOR; PMID 34199813]
- UBC+UBE2L6 complex activates [this gene product] [SIGNOR; PMID 34199813]
- UBC+UBE2M complex activates [this gene product] [SIGNOR; PMID 34199813]
- UBC+UBE2N complex activates [this gene product] [SIGNOR; PMID 34199813]
- UBC+UBE2NL complex activates [this gene product] [SIGNOR; PMID 34199813]
- UBC+UBE2Q1 complex activates [this gene product] [SIGNOR; PMID 34199813]
- UBC+UBE2Q2 complex activates [this gene product] [SIGNOR; PMID 34199813]
- UBC+UBE2R2 complex activates [this gene product] [SIGNOR; PMID 34199813]
- UBC+UBE2S complex activates [this gene product] [SIGNOR; PMID 34199813]
- UBC+UBE2T complex activates [this gene product] [SIGNOR; PMID 34199813]
- UBC+UBE2U complex activates [this gene product] [SIGNOR; PMID 34199813]
- UBC+UBE2V1 complex activates [this gene product] [SIGNOR; PMID 34199813]
- UBC+UBE2V2 complex activates [this gene product] [SIGNOR; PMID 34199813]
- UBC+UBE2W complex activates [this gene product] [SIGNOR; PMID 34199813]
- UBC+UBE2Z complex activates [this gene product] [SIGNOR; PMID 34199813]

Intercellular roles and location: intracellular, transmembrane

Target: RNF112
Identifier: Q9ULX5
Protein name: RING finger protein 112